Left side:
- N(6),N(6)-dimethyl-L-lysyl(79)-[histone H3]: GENERIC:15551; reactive part N(6),N(6)-dimethyl-L-lysine residue (CHEBI:61976, position 79)
- S-adenosyl-L-methionine [S-adenosyl-L-methionine zwitterion]: CHEBI:59789; formula C15H23N6O5S, charge 1; SMILES C[S+](CC[C@H]([NH3+])C(=O)[O-])C[C@H]1O[C@@H](n2cnc3c(N)ncnc32)[C@H](O)[C@@H]1O
Right side:
- N(6),N(6),N(6)-trimethyl-L-lysyl(79)-[histone H3]: GENERIC:15552; reactive part N(6),N(6),N(6)-trimethyl-L-lysine residue (CHEBI:61961, position 79)
- S-adenosyl-L-homocysteine [S-adenosyl-L-homocysteine zwitterion]: CHEBI:57856; formula C14H20N6O5S, charge 0; SMILES Nc1ncnc2c1ncn2[C@@H]1O[C@H](CSCC[C@H]([NH3+])C(=O)[O-])[C@@H](O)[C@H]1O
- H(+) [hydron]: CHEBI:15378; formula H, charge 1; SMILES [H+]
Reaction SMILES (left to right): *N[C@@H](CCCC[NH+](C)C)C(*)=O.C[S+](CC[C@H]([NH3+])C(=O)[O-])C[C@H]1O[C@@H](N2C=NC3=C2N=CN=C3N)[C@H](O)[C@@H]1O>>*N[C@@H](CCCC[N+](C)(C)C)C(*)=O.NC1=NC=NC2=C1N=CN2[C@@H]1O[C@H](CSCC[C@H]([NH3+])C(=O)[O-])[C@@H](O)[C@H]1O.[H+]
Status: approved, chemically balanced.

Literature: PMID:12080090, PMID:12123582, PMID:12628190, PMID:18285465

These participants make up RHEA:60340: N(6),N(6)-dimethyl-L-lysyl(79)-[histone H3] + S-adenosyl-L-methionine = N(6),N(6),N(6)-trimethyl-L-lysyl(79)-[histone H3] + S-adenosyl-L-homocysteine + H(+)
Cross-references: MetaCyc RXN-20614
Comment: RHEA:60340 part of RHEA:60328.
Specific form of: N(6),N(6)-dimethyl-L-lysyl-[histone] + S-adenosyl-L-methionine = N(6),N(6),N(6)-trimethyl-L-lysyl-[histone] + S-adenosyl-L-homocysteine + H(+) (RHEA:21840)
